ARMCX2 (armadillo repeat containing, X-linked 2)
Signalling relations curated in SPIKE. Organism: Homo sapiens.

Interacts with: VIM (IP) [PMID 15383276, 16713569]; ARMCX2 (Y2H) [PMID 15383276]; ARMCX2 (Y2H) [PMID 15383276]